# Nav1.1
Class: voltage-gated ion channel
Family: Voltage-gated sodium channels (NaV)
Genes: human SCN1A; mouse Scn1a; rat Scn1a

Ligands:
- Approved drug: cannabidiol (channel blocker; pIC50 4.9; human; PMID 30219789)
- Approved drug: cannabidiol (channel blocker; pIC50 5.5; human; PMID 30219789)
- batrachotoxin (activator, activation, family selective; human)
- veratridine (activator, activation, family selective; human)
- μ-conotoxin KIIIA (channel blocker, binding; pKd 6.5; rat; PMID 17724025)
- μ-conotoxin SmIIIA (channel blocker, pore blocker, selective; pKi 8.4; rat; PMID 21652775)
- GNE-616 (channel blocker, inhibition; pKd 6.0; human; PMID 30943032)
- Hm1a (channel blocker, family selective; rat; PMID 27281198)
- ICA-121431 (channel blocker, family selective; pIC50 7.7; human; PMID 23818614)
- saxitoxin (channel blocker, pore blocker, family selective; human)
- tetrodotoxin (channel blocker, pore blocker, family selective; human)
- tetrodotoxin (channel blocker, pore blocker; pKd 8.0; rat; PMID 9437003)
- AFT-II (gating inhibitor, slows inactivation; pEC50 6.4; human; Inhibitor of fast activation; PMID 15169781)
- ATX-II (gating inhibitor, slows inactivation; pEC50 8.2; human; Inhibitor of fast activation; PMID 15169781)
- Bc-III (gating inhibitor, slows inactivation; pEC50 6.5; human; Inhibitor of fast activation; PMID 15169781)
- cangitoxin II (gating inhibitor, slows inactivation, selective; pEC50 6.8; human; Inhibits inactivation; PMID 21802465)
- GNE-131 (inhibitor, inhibition; pIC50 7.3; human; PMID 29737846)
- relutrigine (inhibitor, inhibition; pIC50 7.0; human; PMID 35037706)